EC 1.15.1.1: superoxide dismutase (BRENDA) (part 31 of 36)
Reaction: 2 superoxide + 2 H+ = O2 + H2O2

Cloning (continued):
- expression of human SOD in Escherichia coli; Homo sapiens [Suzuki 2008]
- expression of recombinant chimera MnSOD-VHb in Escherichia coli strain BL21(DE3); Homo sapiens [Isarankura-Na-Ayudhya 2010]
- expression of SOD1 in Leishmania tarentolae strain P10; Homo sapiens [Gazdag 2010]
- expression of the CuZn-SOD in Escherichia coli; Homo sapiens [Broeyer 2008]
- expression of wild-type and mutant enzymes in Escherichia coli; Homo sapiens [Roberts 2007]
- expression of wild-type and mutant enzymes in Escherichia coli strain JM109(DE3); Saccharolobus solfataricus [Gogliettino 2004]
- Fe-SOD, expression in Escherichia coli, DNA and amino acid sequence determination; Cinnamomum camphora [Chen 2002]
- from genomic DNA, expression in Escherichia coli strain QC774; Deinococcus radiodurans [Abreu 2008]
- from muscle, DNA and amino acid sequence determination and analysis, sequence comparison and phylogenetic analysis; Bythograea thermydron, Cyanagraea praedator, Segonzacia mesatlantica [Marchand 2009]
- gene BbSod1, DNA and amino acid sequence determination and analysis, phylogenetic analysis, subcloning in Escherichia coli strain DH5alpha, expression as His-tagged wild-type and mutant enzymes and as His-tagged Saccharomyces cerevisiae superoxide dismutase 1 copper chaperone-fusion enzyme, i.e. SOD1-Lys7, in Escherichia coli BL21(DE3); Beauveria bassiana [Xie 2010]
- gene CSD1, DNA and amino acid sequence determination and analysis, expression as GST-tagged protein in Escherichia coli strain BL21(DE3); Bambusa oldhamii [Wu 2011]
- gene CSD1, DNA and amino acid sequence determination and analysis, sequence comparisons, real-time quantitative PCR enzyme expression analysis, recombinant expression of His-tagged enzyme in Escherichia coli strain Rosetta-gami; Sonneratia alba [Yang 2015]
- gene Ctsod, DNA and amino acid sequence determination and analysis, phylogenetic tree, subcloning in Escherichia coli strains DH5a and JM109, expression in Pichia pastoris strain GS115, the recombinant yeast exhibit higher stress resistance than the control yeast cells to salt and superoxide-generating agents, such as paraquat and menadione; Thermochaetoides thermophila [Zhang 2011]
- gene CuZnSOD, DNA and amino acid sequence determination and analysis, recombinant His6-tagged Cp-icCuZnSOD with high enzyme activity is induced to be expressed in Escherichia coli strain BL21(DE3) as a soluble form by IPTG supplemented with Cu/Zn ions at 20°C for 8 h; Cristaria plicata [Xu 2010]
- gene cz1, expression of Cu,ZnSOD in Pichia pastoris strain GS115; Thermochaetoides thermophila [Wakadkar 2010]
- gene dhsod-1, DNA and amino acid sequence determination and analysis, sequence comparisons; Debaryomyces hansenii [Zeinali 2015]
- gene Fe-SOD, DNA and amino acid sequence deteremination and analysis, sequence comparisons, expression of His-tagged enzyme in Escherichia coli strain BL21(DE3) cytosol, expression as thioredoxin-fusion protein in Escherichia coli; Jatropha curcas [Ou-Yang 2013]
- gene KmSod1, DNA and amino acid sequence determination and analysis, sequence comparisons, overexpression of Cu/Zn-SOD under the control of the KlADH4 promoter in strain L3 from a multicopy plasmid, subcloning in Escherichia coli strain DH5alpha; Kluyveromyces marxianus [Raimondi 2008]
- gene locus Asac_0498, DNA and amino acid sequence determination and analysis, recombinant expression of His-tagged enzyme in Escherichia coli strain Rosetta-gami(DE3); Acidilobus saccharovorans [Slutskaya 2012]
- gene MgMnSOD1, DNA and amino acid sequence determination and analysis, sequence comparisons and phylogenetic analysis, tissue expression analysis, recombinant expression of His-tagged enzyme in Escherichia coli strain Rosetta(DE3). Expression of HBT95-MgMnSOD1-sGFP vector driven by a CaMV 35S promoter to determine the intracellular localization of MgMnSOD1; Miscanthus x giganteus [Zeng 2015]
- gene MgMnSOD2, DNA and amino acid sequence determination and analysis, sequence comparisons and phylogenetic analysis, tissue expression analysis, recombinant expression of His-tagged enzyme in Escherichia coli strain Rosetta(DE3); Miscanthus x giganteus [Zeng 2015]
- gene mnsod, expression in Pichia pastoris strain GS115. Transformed recombinant yeast cells exhibit higher stress resistance to salt and oxidative stress-inducing agents than control yeast cells; Thermochaetoides thermophila [Haikarainen 2014]
- gene MSD1, DNA and amino acid sequence determination and analysis, expression as GST-tagged protein in Escherichia coli strain BL21(DE3); Bambusa oldhamii [Wu 2011]
- gene RmFeSOD, DNA and amino acid sequence determination and analysis, sequence comparisons and phylogenetic tree, recombinant expression of His-tagged enzyme in Escherichia coli strain BL21(DE3). Under copper stress experiment, the RmFeSOD-expressing Escherichia coli cells exhibit a better growth than nontransformed bacteria; Rhodotorula mucilaginosa [Kan 2017]
- gene RsrSOD, recombinant expression under the control of the CaMV35S promoter, in Brassica oleracea var. italica via Agrobacterium tumefaciens-mediated transformation. Both gene expression and enzyme activity of SOD increase significantly in transgenic lines when challenged with Hyaloperonospora parasitica, the causal agent of downy mildew. Three lines exhibit high resistance against downy mildew, with disease symptoms restricted completely; Raphanus sativus var. raphanistroides [Wang 2016a]
- gene SeCuZnSOD, DNA and amino acid sequence determination and analysis, genomic organization, sequence alignment and phylogenetic analysis, quantitative RT-PCR expression analysis, recombinant expression as GST-tagged enzyme in Escherichia coli; Spirometra erinaceieuropaei [Li 2010b]
- gene SOD, and amino acid sequence determination and analysis, sequence comparisons and phylogenetic analysis; Cherax quadricarinatus [Gu 2014]
- gene sod, cloning from genomic DNA, DNA and amino acid sequence determination and analysis, expression in Escherichia coli strain JM109(DE3); Saccharolobus solfataricus [De Vendittis 2001]
- gene sod, DNA and amino acid sequence determination and analysis; Sulfolobus acidocaldarius, Bombyx mori [Klenk 1993, Yamamoto 2007]
- gene sod, DNA and amino acid sequence determination and analysis, expression analysis, sequence comparisons; Haliotis diversicolor supertexta [Zhang 2008]
- gene sod, DNA and amino acid sequence determination and analysis, functional overexpression of the soluble enzyme in Escherichia coli; Hyphantria cunea [Yamamoto 2007]
- gene sod, DNA and amino acid sequence determination and analysis, genetic structure, sequence comparison, phylogenetic tree, inducible expression in Pichia pastoris strain GS115 using the AOX1 promoter; Thermoascus aurantiacus [Song 2009]
- gene sod, DNA and amino acid sequence determination and analysis, phylogenetic analysis and tree, recombinant expression of His-tagged enzyme in Escherichia coli strain BL21(DE3); Geobacillus sp. [Zhu 2013]
- gene sod, expression of wild-type and mutant soluble enzymes in Escherichia coli strain QC774, that lacks the genes encoding endogeneous FeSOD, SodB-, and MnSOD, SodA-; Homo sapiens [Zheng 2007]
- gene sod-1, expression analysis; Homo sapiens [Tuller 2009]
- gene Sod1, a single copy, expression analysis, recombinant expression in transgenic Oryza sativa plants, plants are more tolerant to methyl viologen mediated oxidative stress in comparison to the untransformed control plants and also withstand salinity stress; Avicennia marina [Zeinali 2015]
- gene SOD2, recombinant expression in Escherichia coli; Homo sapiens [Azadmanesh 2017]
- gene SOD3, cloning of EC-SOD and recombinant expression of wild-type and truncated mutant FLAG-tagged hEC-SOD enzymes in Spodoptera frugiperda Sf9 cells using the baculovirus transfection method, both full length and truncated hEC-SOD proteins are enzymatically active; Homo sapiens [Shrestha 2016]
- gene sod3, DNA and amino acid sequence determination and analysis, sequence comparison and phylogenetic tree, semiquantitative and quantitative RT-PCR expression analysis; Leptopilina heterotoma [Colinet 2011]
- gene sod3, DNA and amino acid sequence determination and analysis, sequence comparison and phylogenetic tree, semiquantitative and quantitative RT-PCR expression analysis, recombinant expression as thioredoxin-fusion enzyme; Leptopilina boulardi [Colinet 2011]
- gene sodA, DNA and amino acid sequence determination and analysis, phylogenetic analysis and tree; Mycobacterium sp. [Nam 2011]
- gene sodA, DNA and amino acid sequence determination and analysis, sequence comparison; Exiguobacterium sp. [Nonaka 2014]
- gene sodA, DNA and amino acid sequence determination and analysis, sequence comparison, recombinant expression of His-tagged enzyme in Escherichia coli strain BL21(DE3); Bacillus sp. (in: Bacteria) [Areekit 2011]
- gene sodA, DNA and amino acid sequence determination and analysis, sequence comparisons, phylogenetic analysis, semi-quantitative expression analysis; Talaromyces marneffei [Thirach 2007]
- gene sodA, DNA and amino acid sequence determination and analysis, subcloning in Escherichia coli strains DH5alpha and BW19851, complementation of an enzyme-deficient mutant strain; Providencia alcalifaciens [Chen 2007]
- gene sodA, expression of SodA in and complementation of enzyme-deficient Escherichia coli strain PN134. Expressing YeSodA confers resistance to paraquat to the Escherichia coli strain; Yersinia enterocolitica [Dhar 2013]
- gene sodA-1, DNA and amino acid sequence determination and analysis, chromosomal organization, expression in Escherichia coli strain QC779; Bacillus cereus [Wang 2007]
- gene sodA-2, DNA and amino acid sequence determination and analysis, chromosomal organization, expression in Escherichia coli strain QC779; Bacillus cereus [Wang 2007]
- gene sodB, DNA and amino acid sequence determination and analysis, expression in Escherichia coli strain BL21(DE3); Aliivibrio salmonicida [Pedersen 2009]
- gene sodB, DNA and amino acid sequence determination and analysis, sequence comparison, expression in Escherichia coli strain BL21(DE3); Burkholderia pseudomallei [Cho 2012]
- gene sodB, expression of SodB in and complementation of enzyme-deficient Escherichia coli strain PN134. Expressing YeSodB confers resistance to paraquat to the Escherichia coli strain; Yersinia enterocolitica [Dhar 2013]
- gene sodB, overexpression of the His6-tagged type A isozyme in Escherichia coli strain BL21(DE3); Helicobacter pylori [Esposito 2008]
- gene sodC, DNA and amino acid sequence determination and analysis; Scedosporium apiospermum [Lima 2007]
- gene sodC, DNA and amino acid sequence determination and analysis, recombinant expression of His-tagged enzyme in Escherichia coli, recombinant overexpression of the enzyme from AS454(pREB102) in an Escherichia coli sodC mutant leads to complementation restoring resistance to H2O2 killing to wild-type levels; Coxiella burnetii [Brennan 2015]
- gene sodC, SodC cannot be expressed in Escherichia coli strain BL21(DE3); Yersinia enterocolitica [Dhar 2013]
- gene sodC, subcloning in Escherichia coli, complementation of the sodC mutant, expression of a SodC-FLAG fusion protein in strain K56-2; Burkholderia cenocepacia [Keith 2007]
- His-tagged MnSOD-2 and MnSOD-3; Caenorhabditis elegans [Trinh 2008]
- isozyme SODI, DNA and amino acid sequence determination and analysis, sequence comparisons, phylogenetic analysis; Aspergillus glaucus [Abrashev 2016]
- isozyme SODII, DNA and amino acid sequence determination and analysis, sequence comparisons, phylogenetic analysis; Aspergillus glaucus [Abrashev 2016]
- mitochondrial MnSOD isozyme, DNA and amino acid sequence determination and analysis, phylogenetic analysis, sequence comparison, quantitative real-time RT-PCR expression analysis; Penaeus japonicus [Lin 2009b]
- Mn-SOD, DNA and amino acid sequence determination and analysis, semi-quantitative and/or real-time RT-PCR enzyme expression analysis; Haliotis discus discus [Zeinali 2015]
- Mn-SOD, expression in Escherichia coli; Homo sapiens [Wagner 1989]
- Mn-SOD, expression in Escherichia coli as His-tagged protein, DNA sequence analysis; Candida albicans [Lamarre 2001]
- Mn-SOD, expression of wild-type and mutants in Escherichia coli; Saccharomyces cerevisiae [Borders 1998]
- MnSOD, DNA and amino acid sequence determination and analysis, sequence comparisons, phylogenetic tree, and quantitative real-time RT-PCR expression analysis, expression in Escherichia coli strain BL21(DE3); Laternula elliptica [Park 2009]
- molecular heterogeneity of the enzyme in Crypthecodinium cohnii at both genomic and transcriptional levels, DNA and amino acid sequence determination and analysis of genes sod1-sod17, phylogenetic analysis, the Crypthecodinium cohnii SODs form a monophyletic group and are all acquired by the same event of horizontal gene transfer, functional overexpression of sod1 in Escherichia coli; Crypthecodinium cohnii [Dufernez 2008]
- overexpressed as a GST fusion protein at a high level in Escherichia coli; Aeropyrum pernix [Lee 2011]
- overexpression in Saccharomyces cerevisiae mutant lacking Cu,Zn-SOD, restores activity of the mutant; Candida albicans [Lamarre 2001]
- overexpression of wild-type and mutant enzymes in hind limb muscle of transgenic mice; Homo sapiens [Park 2008]
- phylogenetic tree; Saccharolobus solfataricus [Dello Russo 1997]
- recombinant expression in in a copper-tolerant yeast, Cryptococcus sp. strain N6, two distinct bands exhibiting SOD activity appear on native PAGE: one band, with higher mobility, appears when the cells are grown without CuSO4, and the other band appears when the cells are grown with 10 mM CuSO4. Cells grown with 3 mM CuSO4 produce both SOD isoforms; Schwanniomyces vanrijiae var. vanrijiae [Zeinali 2015]
- recombinant expression in Mus musculus, CX3CR1-GFP mice, heterogenic parabiosis between mutant and wild-type mice confers a significant protection to wild-type mice, whereas mice with R213G knock-in mutation, a human single nucleotide polymorphism leading to reduced binding EcSOD in peripheral organs, exacerbate the organ damages. Recombinant EcSOD overexpressed in skeletal muscle-specific mutant mice redistributes to other peripheral organs through the circulation and enriches at the endothelium of the vasculatures. Mutant mice are resistant to endotoxemia (induced by lipopolysaccharide injection) in developing MODS with significantly reduces mortality and organ damages compared with the wild-type littermates; Mus musculus [Call 2017]
- recombinant expression of His-tagged soluble chloroplastic isoform CuZn-SOD in its enzymatically active and stable form in Escherichia coli, and optimization of culture conditions, best at 18°C and upon isopropyl beta-D-1-thiogalactopyranoside induction, recombinant enzyme production process optimization; Pisum sativum [Tuteja 2015]
- recombinant expression of His-tagged wild-type and mutant enzymes in Escherichia coli BL21(DE3); Thermus thermophilus [Li 2016c]
- recombinant expression of His-tagged wild-type enzyme SODAp and NTD-fused N-terminal domain ntdSODAp in Escherichia coli strain BL21(DE3); Aeropyrum pernix [Li 2017]
- SaFe-SOD, DNA and amino acid sequence determination and analysis, quantitative real-time PCR enzyme expression analysis, functional recombinant expression of His-tagged enzyme in Escherichia coli strain Rosetta-gami; Sonneratia alba [Zeinali 2015]
- semi-quantitative enzyme expression analysis; Pinctada fucata [Zeinali 2015]
- single copy gene, DNA and amino acid sequence determination and analysis; Paralichthys olivaceus [Wang 2011]
- SOD, DNA and amino acid sequence determination and analysis, promoter analysis, phylogentic tree; Argopecten irradians [Bao 2009]
- strains KT2440 and PAO1, genome expression profiling, overview; Pseudomonas putida [Heim 2003]
- subcloning in Escherichia coli, expression of iron-SOD or manganese-SOD in and complementation of an enzyme-deficient double mutant strain; Pseudomonas aeruginosa [Iiyama 2007]
- two splicing variants of PthipI-SODC1, presence of two transcripts of PthipI-SODC1, hipI-SODC1b and hipI-SODC1s. hipI-SODC1b is 69 bp longer than hipI-SODC1s due to an alternative splicing event involving an alternative donor splice site in the sixth intron. Transcript analysis; Populus trichocarpa [Wang 2016a]

References:
[Wagner 1989] Wagner, U.G.; Werber, M.M.; Beck, Y.; Hartman, J.R.; Frolow, F.; Sussman, J.L. Characterization of crystals of genetically engineered human manganese superoxide dismutase (1989), J. Mol. Biol., 206, 787-788.
[Lamarre 2001] Lamarre, C.; LeMay, J.D.; Deslauriers, N.; Bourbonnais, Y. Candida albicans expresses an unusual cytoplasmic manganese-containing superoxide dismutase (SOD3 gene product) upon the entry and during the stationary phase (2001), J. Biol. Chem., 276, 43784-43791.
[Chen 2002] Chen, H.Y.; Hu, R.G.; Wang, B.Z.; Chen, W.F.; Liu, W.Y.; Schroder, W.; Frank, P.; Ulbrich, N. Structural studies of an eukaryotic cambialistic superoxide dismutase purified from the mature seeds of camphor tree (2002), Arch. Biochem. Biophys., 404, 218-226.
[Borders 1998] Borders, C.L., Jr.; Bjerrum, M.J.; Schirmer, M.A.; Oliver, S.G. Characterization of recombinant Saccharomyces cerevisiae manganese-containing superoxide dismutase and its H30A and K170R mutants expressed in Escherichia coli (1998), Biochemistry, 37, 11323-11331.
[Keith 2007] Keith, K.E.; Valvano, M.A. Characterization of SodC, a periplasmic superoxide dismutase from Burkholderia cenocepacia (2007), Infect. Immun., 75, 2451-2460.
[Iiyama 2007] Iiyama, K.; Chieda, Y.; Lee, J.M.; Kusakabe, T.; Yasunaga-Aoki, C.; Shimizu, S. Effect of superoxide dismutase gene inactivation on virulence of Pseudomonas aeruginosa PAO1 toward the silkworm, Bombyx mori (2007), Appl. Environ. Microbiol., 73, 1569-1575.
[Gogliettino 2004] Gogliettino, M.A.; Tanfani, F.; Scire, A.; Ursby, T.; Adinolfi, B.S.; Cacciamani, T.; De Vendittis, E. The role of Tyr41 and His155 in the functional properties of superoxide dismutase from the archaeon Sulfolobus solfataricus (2004), Biochemistry, 43, 2199-2208.
[Klenk 1993] Klenk, H.P.; Schleper, C.; Schwass, V.; Brudler, R. Nucleotide sequence, transcription and phylogeny of the gene encoding the superoxide dismutase of Sulfolobus acidocaldarius (1993), Biochim. Biophys. Acta, 1174, 95-98.
[Dello Russo 1997] Dello Russo, A.; Rullo, R.; Nitti, G.; Masullo, M.; Bocchini, V. Iron superoxide dismutase from the archaeon Sulfolobus solfataricus: average hydrophobicity and amino acid weight are involved in the adaptation of proteins to extreme environments (1997), Biochim. Biophys. Acta, 1343, 23-30.
[Heim 2003] Heim, S.; Ferrer, M.; Heuer, H.; Regenhardt, D.; Nimtz, M.; Timmis, K.N. Proteome reference map of Pseudomonas putida strain KT2440 for genome expression profiling: distinct responses of KT2440 and Pseudomonas aeruginosa strain PAO1 to iron deprivation and a new form of superoxide dismutase (2003), Environ. Microbiol., 5, 1257-1269.
[De Vendittis 2001] De Vendittis, E.; Ursby, T.; Rullo, R.; Gogliettino, M.A.; Masullo, M.; Bocchini, V. Phenylmethanesulfonyl fluoride inactivates an archaeal superoxide dismutase by chemical modification of a specific tyrosine residue. Cloning, sequencing and expression of the gene coding for Sulfolobus solfataricus superoxide dismutase (2001), Eur. J. Biochem., 268, 1794-1801.
[Yamamoto 2007] Yamamoto, K.; Kimura, M.; Aso, Y.; Banno, Y.; Koga, K. Characterization of superoxide dismutase from the fall webworm, Hyphantria cunea: comparison of its properties to superoxide dismutase from the silkworm Bombyx mori (2007), Appl. Entomol. Zool., 42, 465-472.
[Raimondi 2008] Raimondi, S.; Uccelletti, D.; Matteuzzi, D.; Pagnoni, U.M.; Rossi, M.; Palleschi, C. Characterization of the superoxide dismutase SOD1 gene of Kluyveromyces marxianus L3 and improved production of SOD activity (2008), Appl. Microbiol. Biotechnol., 77, 1269-1277.
[Zheng 2007] Zheng, J.; Domsic, J.F.; Cabelli, D.; McKenna, R.; Silverman, D.N. Structural and kinetic study of differences between human and Escherichia coli manganese superoxide dismutases (2007), Biochemistry, 46, 14830-14837.
[Abreu 2008] Abreu, I.A.; Hearn, A.; An, H.; Nick, H.S.; Silverman, D.N.; Cabelli, D.E. The kinetic mechanism of manganese-containing superoxide dismutase from Deinococcus radiodurans: a specialized enzyme for the elimination of high superoxide concentrations (2008), Biochemistry, 47, 2350-2356.
[Park 2008] Park, K.H.; Vincent, I. Presymptomatic biochemical changes in hindlimb muscle of G93A human Cu/Zn superoxide dismutase 1 transgenic mouse model of amyotrophic lateral sclerosis (2008), Biochim. Biophys. Acta, 1782, 462-468.
[Esposito 2008] Esposito, L.; Seydel, A.; Aiello, R.; Sorrentino, G.; Cendron, L.; Zanotti, G.; Zagari, A. The crystal structure of the superoxide dismutase from Helicobacter pylori reveals a structured C-terminal extension (2008), Biochim. Biophys. Acta, 1784, 1601-1606.
[Broeyer 2008] Broeyer, F.J.; van Aken, B.E.; Suzuki, J.; Kemme, M.J.; Schoemaker, H.C.; Cohen, A.F.; Mizushima, Y.; Burggraaf, J. The pharmacokinetics and effects of a long-acting preparation of superoxide dismutase (PC-SOD) in man (2008), Br. J. Clin. Pharmacol., 65, 22-29.
[Wang 2007] Wang, Y.; Wang, H.; Yang, C.H.; Wang, Q.; Mei, R. Two distinct manganese-containing superoxide dismutase genes in Bacillus cereus: their physiological characterizations and roles in surviving in wheat rhizosphere (2007), FEMS Microbiol. Lett., 272, 206-213.
[Roberts 2007] Roberts, B.R.; Tainer, J.A.; Getzoff, E.D.; Malencik, D.A.; Anderson, S.R.; Bomben, V.C.; Meyers, K.R.; Karplus, P.A.; Beckman, J.S. Structural characterization of zinc-deficient human superoxide dismutase and implications for ALS (2007), J. Mol. Biol., 373, 877-890.
[Suzuki 2008] Suzuki, J.; Broeyer, F.; Cohen, A.; Takebe, M.; Burggraaf, J.; Mizushima, Y. Pharmacokinetics of PC-SOD, a lecithinized recombinant superoxide dismutase, after single- and multiple-dose administration to healthy Japanese and Caucasian volunteers (2008), J. Clin. Pharmacol., 48, 184-192.
[Thirach 2007] Thirach, S.; Cooper, C.R.; Vanittanakom, P.; Vanittanakom, N. The copper, zinc superoxide dismutase gene of Penicillium marneffei: cloning, characterization, and differential expression during phase transition and macrophage infection (2007), Med. Mycol., 45, 409-417.
[Lima 2007] Lima, O.C.; Larcher, G.; Vandeputte, P.; Lebouil, A.; Chabasse, D.; Simoneau, P.; Bouchara, J.P. Molecular cloning and biochemical characterization of a Cu,Zn-superoxide dismutase from Scedosporium apiospermum (2007), Microbes Infect., 9, 558-565.
[Chen 2007] Chen, X.; Kodama, T.; Iida, T.; Honda, T. Demonstration and characterization of manganese superoxide dismutase of Providencia alcalifaciens (2007), Microbiol. Immunol., 51, 951-961.
[Zhang 2008] Zhang, K.; Wang, G.; Zou, Z.; Jia, X.; Wang, S.; Lin, P.; Chen, Y.; Zhang, Z.; Wang, Y. Cloning, characterization and TBT exposure response of CuZn superoxide dismutase from Haliotis diversicolor supertexta (2008), Mol. Biol. Rep., 36, 583-594.
[Dufernez 2008] Dufernez, F.; Derelle, E.; Noel, C.; Sanciu, G.; Mantini, C.; Dive, D.; Soyer-Gobillard, M.O.; Capron, M.; Pierce, R.J.; Wintjens, R.; Guillebault, D.; Viscogliosi, E. Molecular characterization of iron-containing superoxide dismutases in the heterotrophic dinoflagellate Crypthecodinium cohnii (2008), Protist, 159, 223-238.
[Trinh 2008] Trinh, C.H.; Hunter, T.; Stewart, E.E.; Phillips, S.E.; Hunter, G.J. Purification, crystallization and X-ray structures of the two manganese superoxide dismutases from Caenorhabditis elegans (2008), Acta Crystallogr. Sect. F, 64, 1110-1114.
[Pedersen 2009] Pedersen, H.L.; Willassen, N.P.; Leiros, I. The first structure of a cold-adapted superoxide dismutase (SOD): biochemical and structural characterization of iron SOD from Aliivibrio salmonicida (2009), Acta Crystallogr. Sect. F, 65, 84-92.
[Marchand 2009] Marchand, J.; Leignel, V.; Moreau, B.; Chenais, B. Characterization and sequence analysis of manganese superoxide dismutases from Brachyura (Crustacea: Decapoda): hydrothermal Bythograeidae versus littoral crabs (2009), Comp. Biochem. Physiol. B, 153, 191-199.
[Bao 2009] Bao, Y.; Li, L.; Wu, Q.; Zhang, G. Cloning, characterization, and expression analysis of extracellular copper/zinc superoxide dismutase gene from bay scallop Argopecten irradians (2009), Fish Shellfish Immunol., 27, 17-25.
[Park 2009] Park, H.; Ahn, I.Y.; Lee, J.K.; Shin, S.C.; Lee, J.; Choy, E.J. Molecular cloning, characterization, and the response of manganese superoxide dismutase from the Antarctic bivalve Laternula elliptica to PCB exposure (2009), Fish Shellfish Immunol., 27, 522-528.
[Lin 2009b] Lin, Y.C.; Lee, F.F.; Wu, C.L.; Chen, J.C. Molecular cloning and characterization of a cytosolic manganese superoxide dismutase (cytMnSOD) and mitochondrial manganese superoxide dismutase (mtMnSOD) from the kuruma shrimp Marsupenaeus japonicus (2009), Fish Shellfish Immunol., 28, 143-150.
[Song 2009] Song, N.N.; Zheng, Y.; E, S.J.; Li, D.C. Cloning, expression, and characterization of thermostable manganese superoxide dismutase from Thermoascus aurantiacus var. levisporus (2009), J. Microbiol., 47, 123-130.
[Tuller 2009] Tuller, E.R.; Beavers, C.T.; Lou, J.R.; Ihnat, M.A.; Benbrook, D.M.; Ding, W.Q. Docosahexaenoic acid inhibits superoxide dismutase 1 gene transcription in human cancer cells: the involvement of peroxisome proliferator-activated receptor alpha and hypoxia-inducible factor-2alpha signaling (2009), Mol. Pharmacol., 76, 588-595.
[Wakadkar 2010] Wakadkar, S.; Zhang, L.Q.; Li, D.C.; Haikarainen, T.; Dhavala, P.; Papageorgiou, A.C. Expression, purification and crystallization of Chaetomium thermophilum Cu,Zn superoxide dismutase (2010), Acta Crystallogr. Sect. F, 66, 1089-1092.
[Gazdag 2010] Gazdag, E.M.; Cirstea, I.C.; Breitling, R.; Lukes, J.; Blankenfeldt, W.; Alexandrov, K. Purification and crystallization of human Cu/Zn superoxide dismutase recombinantly produced in the protozoan Leishmania tarentolae (2010), Acta Crystallogr. Sect. F, 66, 871-877.
[Zhang 2011] Zhang, L.Q.; Guo, F.X.; Xian, H.Q.; Wang, X.J.; Li, A.N.; Li, D.C. Expression of a novel thermostable Cu, Zn-superoxide dismutase from Chaetomium thermophilum in Pichia pastoris and its antioxidant properties (2011), Biotechnol. Lett., 33, 1127-1132.
[Wang 2011] Wang, Y.; Osatomi, K.; Nagatomo, Y.; Yoshida, A.; Hara, K. Purification, molecular cloning, and some properties of a manganese-containing superoxide dismutase from Japanese flounder (Paralichthys olivaceus) (2011), Comp. Biochem. Physiol. B, 158, 289-296.
[Xie 2010] Xie, X.; Ying, S.; Feng, M. Characterization of a new Cu/Zn-superoxide dismutase from Beauveria bassiana and two site-directed mutations crucial to its antioxidation activity without chaperon (2010), Enzyme Microb. Technol., 46, 217-222.
[Xu 2010] Xu, H.H.; Ma, H.; Hu, B.Q.; Lowrie, D.B.; Fan, X.Y.; Wen, C.G. Molecular cloning, identification and functional characterization of a novel intracellular Cu-Zn superoxide dismutase from the freshwater mussel Cristaria plicata (2010), Fish Shellfish Immunol., 29, 615-622.
[Isarankura-Na-Ayudhya 2010] Isarankura-Na-Ayudhya, C.; Yainoy, S.; Tantimongcolwat, T.; Buelow, L.; Prachayasittikul, V. Engineering of a novel chimera of superoxide dismutase and Vitreoscilla hemoglobin for rapid detoxification of reactive oxygen species (2010), J. Biosci. Bioeng., 110, 633-637.
[Li 2010b] Li, A.H.; Na, B.K.; Ahn, S.K.; Cho, S.H.; Pak, J.H.; Park, Y.K.; Kim, T.S. Functional expression and characterization of a cytosolic copper/zinc-superoxide dismutase of Spirometra erinacei (2010), Parasitol. Res., 106, 627-635.
[Wu 2011] Wu, T.H.; Liao, M.H.; Kuo, W.Y.; Huang, C.H.; Hsieh, H.L.; Jinn, T.L. Characterization of copper/zinc and manganese superoxide dismutase in green bamboo (Bambusa oldhamii): Cloning, expression and regulation (2011), Plant Physiol. Biochem., 49, 195-200.
[Slutskaya 2012] Slutskaya, E.S.; Bezsudnova, E.Y.; Mardanov, A.V.; Safenkova, I.V.; Kleimenov, S.Y.; Chebotareva, N.A.; Gumerov, V.M.; Ravin, N.V.; Skryabin, K.G.; Popov, V.O. Iron-dependent superoxide dismutase from novel thermoacidophilic crenarchaeon Acidilobus saccharovorans: from gene to active enzyme (2012), Biochemistry (Moscow), 77, 1368-1376.
[Haikarainen 2014] Haikarainen, T.; Frioux, C.; Zhnag, L.Q.; Li, D.C.; Papageorgiou, A.C. Crystal structure and biochemical characterization of a manganese superoxide dismutase from Chaetomium thermophilum (2014), Biochim. Biophys. Acta, 1844, 422-429.
[Ou-Yang 2013] Ou-Yang, C.; Cai, F.; Gao, S.; Niu, B.; Wang, S.; Chen, F. Cloning, overexpression, purification, and characterization of a new iron superoxide dismutase from Jatropha curcas (2013), Biotechnol. Appl. Biochem., 59, 338-345.
[Nonaka 2014] Nonaka, K.; Yoon, K.S.; Ogo, S. Biochemical characterization of psychrophilic Mn-superoxide dismutase from newly isolated Exiguobacterium sp. OS-77 (2014), Extremophiles, 18, 363-373.
[Areekit 2011] Areekit, S.; Kanjanavas, P.; Khawsak, P.; Pakpitchareon, A.; Potivejkul, K.; Chansiri, G.; Chansiri, K. Cloning, expression, and characterization of thermotolerant manganese superoxide dismutase from Bacillus sp. MHS47 (2011), Int. J. Mol. Sci., 12, 844-856.
[Colinet 2011] Colinet, D.; Cazes, D.; Belghazi, M.; Gatti, J.L.; Poirie, M. Extracellular superoxide dismutase in insects: characterization, function, and interspecific variation in parasitoid wasp venom (2011), J. Biol. Chem., 286, 40110-40121.
[Lee 2011] Lee, H.J.; Kwon, H.W.; Koh, J.U.; Lee, D.K.; Moon, J.Y.; Kong, K.H. An efficient method for the expression and reconstitution of thermostable Mn/Fe superoxide dismutase from Aeropyrum pernix K1 (2011), J. Microbiol. Biotechnol., 20, 727-731.
[Nam 2011] Nam, J.S.; Yoon, J.H.; Lee, H.I.; Kim, S.W.; Ro, Y.T. Molecular cloning, purification, and characterization of a superoxide dismutase from a fast-growing Mycobacterium sp. strain JC1 DSM 3803 (2011), J. Microbiol., 49, 399-406.
[Cho 2012] Cho, M.H.; Shin, Y.W.; Chun, J.H.; Hong, K.J.; Na, B.K.; Rhie, G.E.; Seong, B.L.; Yoo, C.K. Expression and characterization of an iron-containing superoxide dismutase from Burkholderia pseudomallei (2012), J. Microbiol., 50, 1029-1033.
[Dhar 2013] Dhar, M.S.; Gupta, V.; Virdi, J.S. Detection, distribution and characterization of novel superoxide dismutases from Yersinia enterocolitica Biovar 1A (2013), PLoS ONE, 8, e63919.
[Zhu 2013] Zhu, Y.; Wang, G.; Ni, H.; Xiao, A.; Cai, H. Cloning and characterization of a new manganese superoxide dismutase from deep-sea thermophile Geobacillus sp. EPT3 (2013), World J. Microbiol. Biotechnol., 30, 1347-1357.
[Wang 2016a] Wang, W.; Xia, M.X.; Chen, J.; Yuan, R.; Deng, F.N.; Shen, F.F. Gene expression characteristics and regulation mechanisms of superoxide dismutase and its physiological roles in plants under stress (2016), Biochemistry (Moscow), 81, 465-480 .
[Li 2017] Li, M.; Guo, S.; Li, X.; Wang, Q.; Zhu, L.; Yin, C.; Wang, W. Engineering a highly thermostable and stress tolerant superoxide dismutase by N-terminal modification and metal incorporation (2017), Biotechnol. Bioprocess Eng., 22, 725-733 .
[Tuteja 2015] Tuteja, N.; Mishra, P.; Yadav, S.; Tajrishi, M.; Baral, S.; Sabat, S.C. Heterologous expression and biochemical characterization of a highly active and stable chloroplastic CuZn-superoxide dismutase from Pisum sativum (2015), BMC Biotechnol., 15, 3-3 .
[Brennan 2015] Brennan, R.E.; Kiss, K.; Baalman, R.; Samuel, J.E. Cloning, expression, and characterization of a Coxiella burnetii Cu/Zn superoxide dismutase (2015), BMC Microbiol., 15, 99 .
[Call 2017] Call, J.A.; Donet, J.; Martin, K.S.; Sharma, A.K.; Chen, X.; Zhang, J.; Cai, J.; Galarreta, C.A.; Okutsu, M.; Du, Z.; Lira, V.A.; Zhang, M.; Mehrad, B.; Annex, B.H.; Klibanov, A.L.; Bowler, R.P.; Laubach, V.E.; Peirce, S.M.; Yan, Z. Muscle-derived extracellular superoxide dismutase inhibits endothelial activation and protects against multiple organ dysfunction syndrome in mice (2017), Free Radic. Biol. Med., 113, 212-223 .
[Abrashev 2016] Abrashev, R.; Feller, G.; Kostadinova, N.; Krumova, E.; Alexieva, Z.; Gerginova, M.; Spasova, B.; Miteva-Staleva, J.; Vassilev, S.; Angelova, M. Production, purification, and characterization of a novel cold-active superoxide dismutase from the Antarctic strain Aspergillus glaucus 363 (2016), Fungal Biol., 120, 679-689 .
[Zeinali 2015] Zeinali, F.; Homaei, A.; Kamrani, E. Sources of marine superoxide dismutases characteristics and applications (2015), Int. J. Biol. Macromol., 79, 627-637 .
[Yang 2015] Yang, E.; Yi, S.; Bai, F.; Niu, D.; Zhong, J.; Wu, Q.; Chen, S.; Zhou, R.; Wang, F. Cloning, characterization and expression pattern analysis of a cytosolic copper/zinc superoxide dismutase (SaCSD1) in a highly salt tolerant mangrove (Sonneratia alba) (2015), Int. J. Mol. Sci., 17, E4 .
[Kan 2017] Kan, G.; Wen, H.; Wang, X.; Zhou, T.; Shi, C. Cloning and characterization of iron-superoxide dismutase in Antarctic yeast strain Rhodotorula mucilaginosa AN5 (2017), J. Basic Microbiol., 57, 680-690 .
[Azadmanesh 2017] Azadmanesh, J.; Trickel, S.R.; Borgstahl, G.E.O. Substrate-analog binding and electrostatic surfaces of human manganese superoxide dismutase (2017), J. Struct. Biol., 199, 68-75 .
[Shrestha 2016] Shrestha, P.; Yun, J.H.; Kim, W.T.; Kim, T.Y.; Lee, W. Cloning, purification, and characterization of recombinant human extracellular superoxide dismutase in SF9 insect cells (2016), Mol. Cells, 39, 242-249 .
[Zeng 2015] Zeng, X.; Cheng, N.; Zheng, X.; Diao, Y.; Fang, G.; Jin, S.; Zhou, F.; Hu, Z. Molecular cloning and characterization of two manganese superoxide dismutases from Miscanthus x giganteus (2015), Plant Cell Rep., 34, 2137-2149 .
[Li 2016c] Li, H.; Feng, Z.; Sun, Y.; Ning, S.; Zhou, W.; Liu, A.; Pan, F.; Zhao, X.; Zhu, H.; Lu, J. Engineering a thermostable iron superoxide dismutase based on manganese superoxide dismutase from Thermus thermophilus (2016), Process Biochem., 51, 39-47 .
[Gu 2014] Gu, W.; Chen, J.; Hou, L.; Huang, Y.; Xia, S.; Meng, Q.; Wang, W. The superoxide dismutase from red claw crayfish, Cherax quadricarinatus molecular cloning and characterization analysis (2014), Zool. Sci., 31, 725-734 .